Prazosin (INN)
KEGG drug D08411
Also called: Minipress (TN)

Properties
  Formula: C19H21N5O4
  Exact mass: 383.1594
  Mol weight: 383.40

Efficacy
  Antihypertensive, Vasodilator (peripheric), alpha1-Adrenergic receptor antagonist

Targets
  ADRA1

Pathways of the targets
  Neuroactive ligand-receptor interaction (hsa04080)
  Adrenergic signaling in cardiomyocytes (hsa04261)
  Vascular smooth muscle contraction (hsa04270)

Interactions
  Transporter inhibition: SLC22A3

Class
  Cardiovascular agent
  DG01466  Adrenergic receptor antagonist
  DG01465  alpha-Adrenergic receptor antagonist
  DG01457  alpha1-Adrenergic receptor antagonist
  DG01739  Peripherally-acting antiadrenergic
  DG03231  Antihypertensive
  Transporter inhibitor
  DG02881  SLC22A3 inhibitor

Classification
  Anatomical Therapeutic Chemical (ATC) classification > C CARDIOVASCULAR SYSTEM > C02 ANTIHYPERTENSIVES > C02C ANTIADRENERGIC AGENTS, PERIPHERALLY ACTING > C02CA Alpha-adrenoreceptor antagonists > C02CA01 Prazosin
  Drug groups > Cardiovascular agent > DG01466  Adrenergic receptor antagonist > DG01465  alpha-Adrenergic receptor antagonist > DG01457  alpha1-Adrenergic receptor antagonist > DG00253  Prazosin
  Drug groups > Cardiovascular agent > DG01739  Peripherally-acting antiadrenergic > DG00253  Prazosin
  Drug groups > Cardiovascular agent > DG03231  Antihypertensive > DG00253  Prazosin
  Drug groups > Transporter inhibitor > DG02881  SLC22A3 inhibitor > DG00253  Prazosin
  Target-based classification of drugs > G Protein-coupled receptors > Rhodopsin family > Adrenaline > ADRA1
  Drug metabolizing enzymes and transporters [br08309.html] > Drug transporters

Comment
  Prazosin derivative
  Same as: C07368
  ATC code: C02CA01
  Chemical structure group: DG00253
  Product (DG00253): D00609<JP/US>

Cross-references
  CAS: 19216-56-9
  PubChem: 96025097
  ChEBI: 8364
  PDB-CCD: XRA[PDBj]
  LigandBox: D08411
  J-GLOBAL: J10.000E
